Urea
Drosophila melanogaster, Comparative Toxicogenomics Database, MeSH D014508

Urea affects the folding of protein:
- en, Ubx (PMID 10813836)

Urea affects the folding of protein mutant form:
- Antp (PMID 10813836)
